MNXR132895: procollagen-proline 4-dioxygenase

Reaction: 2-oxoglutarate (MNXM1368744) + (Pro-Pro-Gly)5 (MNXM165327) + O2 (MNXM735438) = CO2 (MNXM13) + (Pro-4-hydroxy-Pro-Gly)5 (MNXM165326) + succinate (MNXM25)
Not balanced or not checked.
Compounds:
- 2-oxoglutarate (MNXM1368744; chebi:16810), C5H4O5, charge -2, SMILES O=C([O-])CCC(=O)C(=O)[O-]
- (Pro-Pro-Gly)5 (MNXM165327; sabiorkM:20091)
- O2 (MNXM735438; chebi:15379), O2, charge 0, SMILES O=O
- CO2 (MNXM13; chebi:16526), CO2, charge 0, SMILES O=C=O
- (Pro-4-hydroxy-Pro-Gly)5 (MNXM165326; sabiorkM:20092)
- succinate (MNXM25; chebi:30031), C4H4O4, charge -2, SMILES O=C([O-])CCC(=O)[O-]
EC numbers: 1.14.11.2 (procollagen-proline 4-dioxygenase)

The same reaction in each source database:
- SABIO-RK 6709: O2 + 2-Oxoglutarate + (Pro-Pro-Gly)5 = CO2 + Succinate + (Pro-4-hydroxy-Pro-Gly)5
